Negative regulation of insulin secretion 5 (Mouse)
Organism: Mus musculus
Type: Gene Ontology causal activity model

Activities:
1. G protein-coupled receptor activity, enabled by Ffar2 [PMID 26075576]
   occurs in: plasma membrane [PMID 26075576]
   part of: G protein-coupled receptor signaling pathway [PMID 25581519, PMID 26075576]
   small-molecule activator (+): acetate [PMID 26075576]
   directly positively regulates (+) step 2 (Gnai1 adenylate cyclase inhibitor activity) [PMID 26075576]
2. adenylate cyclase inhibitor activity, enabled by Gnai1 [PMID 26519098]
   occurs in: plasma membrane [PMID 36206333]
   part of: G protein-coupled receptor signaling pathway [PMID 26075576]
   directly negatively regulates (-) step 3 (adenylate cyclase activity) [PMID 18096703]
3. adenylate cyclase activity
   occurs in: plasma membrane
   part of: G protein-coupled receptor signaling pathway [PMID 18096703]
4. G protein-coupled receptor signaling pathway
   occurs in: type B pancreatic cell [PMID 26075576]
   negatively regulates (-) step 5 (insulin secretion) [PMID 26075576]
5. insulin secretion
   occurs in: type B pancreatic cell [PMID 26075576]

Gene products: Ffar2, Gnai1